Organism: Escherichia coli K-12 MG1655
General function: protein secretion
Specific function: Involved in a type II secretion system (T2SS, formerly general secretion pathway, GSP) for the export of proteins.

Pathways:
Operon: General Secretory pathway (PW000992)

Gene Ontology:
Function: integral component of membrane; plasma membrane; protein secretion

Protein: Putative type II secretion system protein K (gspK, b3332, UniProt P45762)